L-ascorbate degradation I (bacterial, anaerobic) (MetaCyc pathway; reactions matched in BKMS-react)

- L-ribulose-5-phosphate 4-epimerase (EC 5.1.3.4) [Escherichia coli K-12 araD, sgbE, ulaF; Bacillus subtilis subsp. subtilis str. 168 araD]: L-Ribulose 5-phosphate = D-xylulose 5-phosphate
   note: natural substrates
   ids: KEGG R05850; MetaCyc RIBULPEPIM-RXN; SABIO-RK 67; BRENDA BR198
- L-ribulose-5-phosphate 3-epimerase (EC 5.1.3.22) [Escherichia coli K-12 sgbU, ulaE]: L-ribulose 5-phosphate = L-xylulose 5-phosphate
   note: natural substrates
   ids: KEGG R03244; MetaCyc LXULRU5P-RXN; BRENDA BR48549
- protein-Npi-phosphohistidine-L-ascorbate phosphotransferase (EC 2.7.1.194) [Escherichia coli K-12 ulaB]: [HPr protein]-Npi-phospho-L-histidine + L-ascorbate = L-ascorbate 6-phosphate + [HPr]-L-histidine
   note: natural substrates, protein
   ids: MetaCyc RXN0-2461
-  (EC 3.1.1): L-Ascorbate 6-phosphate + H2O <=> 3-Dehydro-L-gulonate 6-phosphate
   note: natural substrates
   ids: KEGG R07677; MetaCyc RXN0-5214
- 3-dehydro-L-gulonate-6-phosphate decarboxylase (EC 4.1.1.85) [Escherichia coli K-12 sgbH, ulaD]: 3-dehydro-L-gulonate 6-phosphate + H+ = L-xylulose 5-phosphate + CO2
   note: natural substrates
   ids: KEGG R07125; MetaCyc RXN0-705; SABIO-RK 7628; BRENDA BR48551
Gene names in square brackets are Swiss-Prot proteins with that EC number.